Zymomonas mobilis ZM4 (BioModels BIOMD0000001088): Streptomycin biosynthesis
Organism: Zymomonas mobilis
2 reactions and 2 genes.
The model assigns no subsystems; reactions are grouped by the KEGG pathway of their KEGG reaction, so a group may be only a fragment of its pathway.

1. glucokinase (R00299), EC 2.7.1.2
   ATP; Adenosine 5'-triphosphate + D-Glucose; Grape sugar; Dextrose; Glucose; D-Glucopyranose -> ADP; Adenosine 5'-diphosphate + H+;Hydron + D-Glucose 6-phosphate; Glucose 6-phosphate; Robison ester  (cytoplasm)
   Genes: P21908 [ZMO0369]

2. myo-inositol-1(or 4)- monophosphatase (R01187), EC 3.1.3.25
   H2O;Water + 1D-myo-Inositol 3-phosphate; D-myo-Inositol 3-phosphate; myo-Inositol 3-phosphate; Inositol 3-phosphate; 1D-myo-Inositol 3-monophosphate; D-myo-Inositol 3-monophosphate; myo-Inositol 3-monophosphate; Inositol 3-monophosphate; 1L-myo-Inositol 1-phosphate; L-myo-Inositol 1-phosphate -> Orthophosphate; Phosphate; Phosphoric acid; Orthophosphoric acid + H+;Hydron + myo-Inositol; D-myo-Inositol; 1D-myo-Inositol; L-myo-Inositol; 1L-myo-Inositol; meso-Inositol; Inositol; Dambose; Cyclohexitol; Meat sugar; Bios I  (cytoplasm)
   Genes: Q5NQQ1 [ZMO0329]

Genes: P21908, Q5NQQ1